FAM9B: innate immunity interactions
Curated in InnateDB. Organism: Homo sapiens.

BARD1 interacts with FAM9B (physical association). two hybrid, PMID 25416956
BCL2A1 interacts with FAM9B (physical association). two hybrid, PMID 25416956
BYSL interacts with FAM9B (physical association). two hybrid, PMID 25416956